Reaction: AH2 (MNXM1105763) + pyruvate (MNXM23) = (R)-lactate (MNXM1371362) + A (MNXM35)
Not balanced or not checked.
Compounds:
- AH2 (MNXM1105763; chebi:17499), H4*, charge 0, SMILES [H][*]([H])([H])[H]
- pyruvate (MNXM23; chebi:15361), C3H3O3, charge -1, SMILES CC(=O)C(=O)[O-]
- (R)-lactate (MNXM1371362; chebi:16004), C3H5O3, charge -1, SMILES C[C@@H](O)C(=O)[O-]
- A (MNXM35; chebi:13193), H4*, charge 0, SMILES [H][*]([H])([H])[H]

The same reaction in each source database:
- Rhea: (R)-lactate + A = pyruvate + AH2

Names: D-lactate dehydrogenase (acceptor)
EC numbers: 1.1.99.6 (D-lactate dehydrogenase (acceptor))
Source identifiers: Rhea 15089
MetaNetX MNXR189386
